Protoheme biosynthesis in Wolinella succinogenes (strain ATCC 29543 / DSM 1740 / CCUG 13145 / JCM 31913 / LMG 7466 / NCTC 11488 / FDC 602W) (Vibrio succinogenes)

Class: Porphyrin-containing compound metabolism

Sub-pathway: protoheme from protoporphyrin-IX
Step 1 of 1: Ferrochelatase, gene hemH (WS2157), UniProt Q7M7P9, EC 4.98.1.1
  heme b + 2 H(+) = protoporphyrin IX + Fe(2+) [RHEA:22584]
  Location: Cytoplasm
  Function: Catalyzes the ferrous insertion into protoporphyrin IX.
  Evidence for the pathway: by sequence model
